Relations of Homo sapiens ANKRD20A1 in Comparative Toxicogenomics Database, through Pathway Commons

ANKRD20A1 is affected by 17beta-estradiol [PMID 20660070]; S-(1,2-dichlorovinyl)-L-cysteine [PMID 35811015]; lipopolysaccharide [PMID 35811015]; progesterone [PMID 20660070]; temozolomide [PMID 31758290]; valproic acid [PMID 29154799].